arachidonate (Homo sapiens): relations recorded in HumanCyc
The pairs below are inferred automatically from reactions and complexes. Any citations are for those, not for the pair itself.

arachidonate is used to produce 12(R)-HPETE(1-); prostaglandin G2(1-).